# dolichyl-P-Glc:Glc2Man9GlcNAc2-PP-dolichol alpha-1,2-glucosyltransferase
EC 2.4.1.256
Class: Transferases > Glycosyltransferases > Hexosyltransferases
Systematic name: dolichyl beta-D-glucosyl-phosphate:alpha-D-Glc-(1->3)-alpha-D-Glc-(1->3)-alpha-D-Man-(1->2)-alpha-D-Man-(1->2)-alpha-D-Man-(1->3)-[alpha-D-Man-(1->2)-alpha-D-Man-(1->3)-[alpha-D-Man-(1->2)-alpha-D-Man-(1->6)]-alpha-D-Man-(1->6)]-beta-D-Man-(1->4)-beta-D-GlcNAc-(1->4)-alpha-D-GlcNAc-diphosphodolichol alpha-1,2-glucosyltransferase (configuration-retaining)
Also called: ALG10; Dol-P-Glc:Glc2Man9GlcNAc2-PP-Dol alpha-1,2-glucosyltransferase; dolichyl beta-D-glucosyl phosphate:D-Glc-alpha-(1->3)-D-Glc-alpha-(1->3)-D-Man-alpha-(1->2)-D-Man-alpha-(1->2)-D-Man-alpha-(1->3)-[D-Man-alpha-(1->2)-D-Man-alpha-(1->3)-[D-Man-alpha-(1->2)-D-Man-alpha-(1->6)]-D-Man-alpha-(1->6)]-D-Man-beta-(1->4)-D-GlcNAc-beta-(1->4)-D-GlcNAc-diphosphodolichol 2-alpha-D-glucosyltransferase

Reaction:
- dolichyl beta-D-glucosyl phosphate + alpha-D-Glc-(1->3)-alpha-D-Glc-(1->3)-alpha-D-Man-(1->2)-alpha-D-Man-(1->2)-alpha-D-Man-(1->3)-[alpha-D-Man-(1->2)-alpha-D-Man-(1->3)-[alpha-D-Man-(1->2)-alpha-D-Man-(1->6)]-alpha-D-Man-(1->6)]-beta-D-Man-(1->4)-beta-D-GlcNAc-(1->4)-alpha-D-GlcNAc-diphosphodolichol = dolichyl phosphate + alpha-D-Glc-(1->2)-alpha-D-Glc-(1->3)-alpha-D-Glc-(1->3)-alpha-D-Man-(1->2)-alpha-D-Man-(1->2)-alpha-D-Man-(1->3)-[alpha-D-Man-(1->2)-alpha-D-Man-(1->3)-[alpha-D-Man-(1->2)-alpha-D-Man-(1->6)]-alpha-D-Man-(1->6)]-beta-D-Man-(1->4)-beta-D-GlcNAc-(1->4)-alpha-D-GlcNAc-diphosphodolichol

Reactions in KEGG:
- Dolichyl D-glucosyl phosphate + G10599 <=> Dolichyl phosphate + G00008 (R06264)

Substrates:
- dolichyl beta-D-glucosyl phosphate; alpha-D-Glc-(1->3)-alpha-D-Glc-(1->3)-alpha-D-Man-(1->2)-alpha-D-Man-(1->2)-alpha-D-Man-(1->3)-[alpha-D-Man-(1->2)-alpha-D-Man-(1->3)-[alpha-D-Man-(1->2)-alpha-D-Man-(1->6)]-alpha-D-Man-(1->6)]-beta-D-Man-(1->4)-beta-D-GlcNAc-(1->4)-alpha-D-GlcNAc-diphosphodolichol

Products:
- dolichyl phosphate; alpha-D-Glc-(1->2)-alpha-D-Glc-(1->3)-alpha-D-Glc-(1->3)-alpha-D-Man-(1->2)-alpha-D-Man-(1->2)-alpha-D-Man-(1->3)-[alpha-D-Man-(1->2)-alpha-D-Man-(1->3)-[alpha-D-Man-(1->2)-alpha-D-Man-(1->6)]-alpha-D-Man-(1->6)]-beta-D-Man-(1->4)-beta-D-GlcNAc-(1->4)-alpha-D-GlcNAc-diphosphodolichol

Pathways:
- N-Glycan biosynthesis (map00510)
- Metabolic pathways (map01100)

Comment:
- This eukaryotic enzyme performs the final step in the synthesis of the lipid-linked oligosaccharide, attaching D-glucose in an alpha-1,2-linkage to the outermost D-glucose in the long branch. The lipid-linked oligosaccharide is involved in N-linked protein glycosylation of selected asparagine residues of nascent polypeptide chains in eukaryotic cells.

Orthologs:
- alpha-1,2-glucosyltransferase (ALG10, K03850): human ALG10B, ALG10; budding yeast DIE2; Arabidopsis ALG10

History:
- EC 2.4.1.256 created 2011, modified 2012

References:
- Burda P and Aebi M. The ALG10 locus of Saccharomyces cerevisiae encodes the alpha-1,2 glucosyltransferase of the endoplasmic reticulum: the terminal glucose of the lipid-linked oligosaccharide is required for efficient N-linked glycosylation. Glycobiology 8:455-62 (1998) PMID:9597543
